Organism: Homo sapiens

Receptors in cell-cell communication lists:
1. CRHR2 (Corticotropin-releasing hormone receptor 2): listed by Baccin 2019 (via LIANA), CellChatDB (via LIANA), CellChatDB v2, CellPhoneDB (via LIANA), CellPhoneDB v5, CellTalkDB, Cellinker (via LIANA), ConnectomeDB2025, EMBRACE (via LIANA), Guide to Pharmacology (via LIANA), LIANA consensus, LRdb, NicheNet v1, NicheNet v2, OmniPath ligrecextra, Qiao 2014, Ramilowski 2015, connectomeDB2020, iTALK; UCN signalling; secreted signaling; KEGG: hsa04080; Signaling by Urocortin/Urotensin; ligand-receptor; secreted ligand; literature supported; stimulation; PMID 11329063, 15450949, 11416224, 11226328
2. CRHR1 (Corticotropin-releasing hormone receptor 1): listed by Baccin 2019 (via LIANA), CellChatDB (via LIANA), CellChatDB v2, CellPhoneDB v5, CellTalkDB, Cellinker (via LIANA), ConnectomeDB2025, EMBRACE (via LIANA), Guide to Pharmacology (via LIANA), LIANA consensus, LRdb, NicheNet v1, NicheNet v2, OmniPath ligrecextra, Ramilowski 2015, connectomeDB2020, iTALK; UCN signalling; secreted signaling; KEGG: hsa04080; Signaling by Urocortin/Urotensin; ligand-receptor; secreted ligand; literature supported; stimulation; PMID 15450949, 11416224
3. IL10RB (Interleukin-10 receptor subunit beta): listed by CellTalkDB, Cellinker (via LIANA), LIANA consensus, LRdb, NicheNet v1, NicheNet v2, OmniPath ligrecextra, Qiao 2014, Ramilowski 2015, connectomeDB2020, iTALK; secreted ligand; literature supported; predicted; PMID 11416224
4. LINC02210-CRHR1: listed by NicheNet v2

Ligand: UCN2
Protein name: Urocortin-2